Mir3068 (MGI:MGI:4834241)
Organism: Mus musculus
Type: Gene Ontology causal activity model

Other statements:
- Mir3068 (part of RISC complex) [PMID 23185045]